Transcription factor: SFPQ (splicing factor proline and glutamine rich)
Species: Homo sapiens
Database: CollecTRI
Content: signed transcription factor to target gene interactions collected from curated and text-mined resources

Repressed targets (8):
- ADARB2 (adenosine deaminase RNA specific B2 (inactive)): ExTRI, TRRUST; PMID 24173718
- AIFM1 (apoptosis inducing factor mitochondria associated 1): ExTRI, GEREDB; PMID 19339613
- CXCL8 (C-X-C motif chemokine ligand 8): ExTRI, TRRUST; PMID 24507715
- PGR (progesterone receptor): GEREDB; PMID 15668243, 19339282, 19423654
- PPARGC1A (PPARG coactivator 1 alpha): ExTRI, NTNU curated; PMID 18689799
- PTPRC (protein tyrosine phosphatase receptor type C): GEREDB; PMID 20932480
- STAT6 (signal transducer and activator of transcription 6): ExTRI, TRRUST; PMID 21106524
- TH (tyrosine hydroxylase): ExTRI, GOA, NTNU curated, SIGNOR, TRRUST; PMID 16731528, 20938049

Targets with no sign in the literature, counted as activated by default (21):
- ACTB (actin beta): ExTRI; PMID 23756766
- AR (androgen receptor): ExTRI; PMID 17452459
- CTBP1 (C-terminal binding protein 1): ExTRI; PMID 23644382
- CYP11A1 (cytochrome P450 family 11 subfamily A member 1): ExTRI; PMID 12217897, 20371701
- CYP17A1 (cytochrome P450 family 17 subfamily A member 1): ExTRI; PMID 12530662
- CYP2B6 (cytochrome P450 family 2 subfamily B member 6): ExTRI; PMID 12217897, 20371701
- DNAAF4 (dynein axonemal assembly factor 4): ExTRI, NTNU curated, TRRUST; PMID 18445785
- EPHX1 (epoxide hydrolase 1): ExTRI; PMID 23714182
- GJA1 (gap junction protein alpha 1): ExTRI; PMID 22669741
- HDAC2 (histone deacetylase 2): GEREDB; PMID 19339282
- HSPA9 (heat shock protein family A (Hsp70) member 9): ExTRI; PMID 8473291
- IGF1 (insulin like growth factor 1): ExTRI; PMID 12217897
- NR3C1 (nuclear receptor subfamily 3 group C member 1): GEREDB; PMID 19339282
- PER1 (period circadian regulator 1): ExTRI; PMID 21680841
- PRL (prolactin): ExTRI; PMID 21507896
- PTGS2 (prostaglandin-endoperoxide synthase 2): GEREDB; PMID 19339282
- RBP4 (retinol binding protein 4): ExTRI; PMID 19389484
- SIN3A (SIN3 transcription regulator family member A): ExTRI; PMID 21680841
- SMC3 (structural maintenance of chromosomes 3): ExTRI; PMID 22669741
- SP1 (Sp1 transcription factor): ExTRI; PMID 10847580
- TOP2B (DNA topoisomerase II beta): ExTRI; PMID 20554522
